Glycan: (GlcA)2 (GlcNAc)1 (S)1
KEGG glycan G13040

Properties
- Mass: 653.5
- Composition: (GlcA)2 (GlcNAc)1 (S)1

Reactions
- G13039 + H2O <=> G13040 + Sulfate (R07817, EC 3.1.6.18)
- G13040 + H2O <=> G09660 + D-Glucuronate (R07818, EC 3.2.1.31)

Pathways
- Glycosaminoglycan degradation (map00531)
- Metabolic pathways (map01100)

Modules
- Heparan sulfate degradation (M00078)

Cross-references
- GlyTouCan: G61095MM
- JCGGDB: JCGG-STR016156
